methyl formate (cpd31836) in ModelSEED biochemistry

formula C2H4O2, charge 0, mass 60.052; SMILES COC=O; InChIKey TZIHFWKZFHZASV-UHFFFAOYSA-N

Synonyms: HCO2CH3; HCOOCH3; Methylformiat; R-611; formiate de methyle; formic acid methyl ester; methanoic acid methyl ester; methyl methanoate

MetaCyc CPD-18959; ChEBI 77699

Formed in:
- O2 + 2 H+ + Alachlor + 2 Reduced-ferredoxins <=> H2O + 2 Oxidized-ferredoxins + methyl formate + 2-chloro-N-(2,6-diethylphenyl)acetamide (rxn45774)
- O2 + 2 H+ + Alachlor + 2 reduced [2Fe-2S]-[ferredoxin] <=> H2O + methyl formate + 2-chloro-N-(2,6-diethylphenyl)acetamide + 2 oxidized [2Fe-2S]-[ferredoxin] (rxn53281)